Aphidicolan-16beta-ol (cpd08688) in ModelSEED biochemistry

formula C20H34O, charge 0, mass 290.0; SMILES CC1(C)CCC[C@@]2(C)[C@H]1CC[C@H]1C[C@H]3C[C@@]12CC[C@@]3(C)O; InChIKey ODCPNBCPLWJVQI-NHWXPXPKSA-N

Synonyms: (4aS,6aS,8R,9R,11aS,11bS)-4,4,9,11b-tetramethyltetradecahydro-8,11a-methanocyclohepta[a]naphthalen-9-ol; (4aS,6aS,8S,9R,11aS,11bS)-4,4,9,11b-tetramethyltetradecahydro-8,11a-methanocyclohepta[a]naphthalen-9-ol

KEGG C11890; MetaCyc CPD-11425; ChEBI 29519

Formed in:
- H2O + Geranylgeranyl diphosphate <=> PPi + Aphidicolan-16beta-ol (rxn20990, EC 4.2.3.42)
- H2O + syn-Copalyl diphosphate <=> PPi + Aphidicolan-16beta-ol (rxn39686)
Consumed in:
- Aphidicolan-16beta-ol => syn-Copalyl diphosphate (rxn04186, EC 4.2.3.42)
- Aphidicolan-16beta-ol => Aphidicolin (rxn04189)